An enzyme

Reaction:
  ATP + 1-phosphatidyl-1D-myo-inositol 5-phosphate = ADP + 1-phosphatidyl-1D-myo-inositol 4,5-bisphosphate

Reactions in KEGG:
  ATP + 1-Phosphatidyl-1D-myo-inositol 5-phosphate <=> ADP + 1-Phosphatidyl-D-myo-inositol 4,5-bisphosphate (R05803)

Substrates:
  ATP; 1-phosphatidyl-1D-myo-inositol 5-phosphate

Products:
  ADP; 1-phosphatidyl-1D-myo-inositol 4,5-bisphosphate

Pathways:
  Inositol phosphate metabolism (map00562)
  Metabolic pathways (map01100)

The enzyme described above: 1-phosphatidylinositol-5-phosphate 4-kinase
EC 2.7.1.149
Class: Transferases > Transferring phosphorus-containing groups > Phosphotransferases with an alcohol group as acceptor
Systematic name: ATP:1-phosphatidyl-1D-myo-inositol-5-phosphate 4-phosphotransferase
Also called: type II PIP kinase

Orthologs:
  1-phosphatidylinositol-5-phosphate 4-kinase (PIP4K2, K00920): human PIP4K2A, PIP4K2C, PIP4K2B

History:
  EC 2.7.1.149 created 2002

References:
  Rameh LE et al. A new pathway for synthesis of phosphatidylinositol-4,5-bisphosphate. Nature 390:192-6 (1997) PMID:9367159
